A tailoring enzyme of natural product biosynthesis.

Organism: Chromobacterium vaccinii MWU205
Cluster: FR900359 (MIBiG BGC0002125)
Cofactors: Fe
Auxiliary enzymes: FrsA (nonribosomal peptide synthetase)

Reaction 1: hydroxylation. beta-hydroxylation of PCP-bound leucine
  CC(C)C[C@H](N)C(=O)SCCNC(=O)CCNC(=O)[C@H](O)C(C)(C)COP(=O)(O)O => CC(C)C(O)[C@H](N)C(=O)SCCNC(=O)CCNC(=O)[C@H](O)C(C)(C)COP(=O)(O)O (beta-hydroxylation of PCP-bound leucine)
  reaction SMARTS: [#6:1]-[#6:2](-[#6@@:10](/[#8:22])-[#6:11](-[#7:13]-[#6:14]-[#6:15]-[#6:16](-[#7:18]-[#6:19]-[#6:20]-[#16:21]-[#6:29](=[#8:30])-[#6@@:27](\[#7:28])-[#6:26]-[#6:24](-[#6:25])-[#6:23])=[#8:17])=[#8:12])(-[#6:4]-[#8:5]-[#15:6](-[#8:9])(-[#8:8])=[#8:7])-[#6:3]>>[#6:1]-[#6:2](-[#6@@:10](/[#8:22])-[#6:11](-[#7:13]-[#6:14]-[#6:15]-[#6:16](-[#7:18]-[#6:19]-[#6:20]-[#16:21]-[#6:29](=[#8:30])-[#6@@:27](\[#7:28])-[#6:26](-[#8])-[#6:24](-[#6:25])-[#6:23])=[#8:17])=[#8:12])(-[#6:4]-[#8:5]-[#15:6](-[#8:8])(-[#8:9])=[#8:7])-[#6:3]
  evidence: Heterologous expression, In vitro assay; doi:10.1038/s41467-020-20418-3, doi:10.1021/acschembio.3c00106

References: doi:10.1038/s41467-020-20418-3, doi:10.1021/acschembio.3c00106

The enzyme is FrsH, Non-heme diiron monooxygenase (MITE MITE0000185; uniprot A0A7S9SWM2, genpept QPI18730.1).